hsa-miR-29a-3p
Homo sapiens, miRTarBase

Content: experimentally tested microRNA to target interactions; genes are those of the organism named

Repressed targets with strong evidence (112):
- ABL1 (ABL proto-oncogene 1, non-receptor tyrosine kinase): Luciferase reporter assay (site UUGGGUGGAAAACAGGGUGCUAA, UUGGGUGGAAAACAGUAUCCUAA); PMID 23428668
- ADAM12 (ADAM metallopeptidase domain 12): Luciferase reporter assay, qRT-PCR, Western blot; PMID 25886595
- ADAMTS9 (ADAM metallopeptidase with thrombospondin type 1 motif 9): Luciferase reporter assay, Microarray, Northern blot, qRT-PCR (site AAAAAUAUGCUGCCUUGGUGCUA, UCUAGCCAUCAUCAAGGUGCUAU); PMID 20971881
- AHR (aryl hydrocarbon receptor): Luciferase reporter assay, qRT-PCR, Western blot; PMID 26246194
- AKT2 (AKT serine/threonine kinase 2): Immunofluorescence, Immunohistochemistry, Luciferase reporter assay, Northern blot, qRT-PCR, Western blot (site gacUUGGUUUCGUUUGGUGCUa, gacUUGGUUUCGUUACCACGAa); Flow, Luciferase reporter assay, qRT-PCR, Western blot, Cell proliferation, apoptosis, cell cycle assays (site GTACTCATTTTGGTGCTGATTACT-------TTTCGTTTGGTGCTACCAGCAGTC, GTACTCATTTACCACGAGATTACT-------TTTCGTTTGGTGCTACCAGCAGTC); Immunohistochemistry, Luciferase reporter assay, qRT-PCR, Western blot; PMID 25428377, 24076586, 26512921
- AKT3 (AKT serine/threonine kinase 3): Immunohistochemistry, Luciferase reporter assay, qRT-PCR, Western blot; Luciferase reporter assay, qRT-PCR, Western blot (site CAGAUUAAACCCUUUGGUGCUA); PMID 26512921, 26482618
- ALDH5A1 (aldehyde dehydrogenase 5 family member A1): EMSA, Luciferase reporter assay, qRT-PCR, Western blot; PMID 26428001
- ATG9A (autophagy related 9A): Luciferase reporter assay, Western blot; PMID 27626694
- BACE1 (beta-secretase 1): Luciferase reporter assay, Western blot, Reporter assay;Other (site UCCUCUGGAGCUUUGCAGCCAAGGUGCUAAAA); PMID 18434550
- BCL2 (BCL2 apoptosis regulator): Luciferase reporter assay, qRT-PCR, Western blot (site UCUUCCUGAAAUGCAGUGGUGCUU, UCUUCCUGAAAUGCAGACCACGAU); PMID 20041405
- CACNA1C (calcium voltage-gated channel subunit alpha1 C): Luciferase reporter assay, qRT-PCR, Western blot (site TGGTGGT, ACCACCA); PMID 27341015
- CALCR (calcitonin receptor): Luciferase reporter assay; PMID 24085298
- CCND1 (cyclin D1): qRT-PCR, Western blot; PMID 25889078
- CCND2 (cyclin D2): Immunofluorescence, Immunohistochemistry, Luciferase reporter assay, Northern blot, qRT-PCR, Western blot (site ACUAAUUUUUGGUGCUGAUUGGAU, ACUAAUUUUACCACGAGAUUGGAU); Flow, Luciferase reporter assay, qRT-PCR, Western blot, Cell proliferation, apoptosis, cell cycle assays (site ACUAAUUUUUGGUGCUGAUUGGAU-------GUUUAUGGUGCUUCCUUCUCC, ACUAAUUUUACCACGAGAUUGGAU-------GUUUAUGGUGCUUCCUUCUCC); PMID 24130168, 24076586
- CCNT2 (cyclin T2): Luciferase reporter assay, Western blot (site UUAUUGAAUCUUCAUUGGUGCUAATG, UUAUUGAAUCUUCAUACCACGAGATG); PMID 22493297
- CD276 (CD276 molecule): Luciferase reporter assay, Western blot (site CCCCCACCCCCACCAUGGUGCUAUUCUG, CCCCCACCCCCACCAUGGUCCUAUUCUG); Luciferase reporter assay, Western blot, Other; PMID 19584290, 20026422
- CD93 (CD93 molecule): Luciferase reporter assay; PMID 24085298
- CDC42 (cell division cycle 42): Luciferase reporter assay, Western blot (site AGGAAAUACGAGGGGUGGUGCUA, AGGAAAUACGAGGGGUGGGUAGA); qRT-PCR, Western blot; Luciferase reporter assay; PMID 19079265, 20507733, 24085298
- CDC7 (cell division cycle 7): Luciferase reporter assay (site AACUCAACCUGGUGCUGGUGCUC, UCCUCGGAAAUUACAUGGUGCUG); PMID 23877787
- CDK2 (cyclin dependent kinase 2): qRT-PCR, Western blot; PMID 25889078
- CDK4 (cyclin dependent kinase 4): qRT-PCR, Western blot; PMID 25889078
- CDK6 (cyclin dependent kinase 6): qRT-PCR, Western blot; Luciferase reporter assay, qRT-PCR, Western blot, Reporter assay;Western blot;qRT-PCR (site CAGAAUGCUCUGUUUUGGUGCUU, CUGGAUGUCUUACUGGGUGCUAG); Luciferase reporter assay, Western blot (site AGAAUGGUCUGUUUUGGUGCUU, CUGGAUGUCUUACUGGGUGCUAG); Luciferase reporter assay, qRT-PCR, Western blot (site CAUGGUGCUC, UUUGGUGCUU); PMID 19850741, 20086245, 22493297, 23245396, 25889078
- CEACAM6 (CEA cell adhesion molecule 6): Luciferase reporter assay, Western blot; PMID 25171863
- CLDN1 (claudin 1): Immunohistochemistry, Luciferase reporter assay, qRT-PCR, Western blot; PMID 28342862
- COL10A1 (collagen type X alpha 1 chain): Luciferase reporter assay; PMID 22745231
- COL1A2 (collagen type I alpha 2 chain): Luciferase reporter assay, Western blot; PMID 26794609
- COL3A1 (collagen type III alpha 1 chain): Luciferase reporter assay; Next Generation Sequencing (NGS), qRT-PCR, Western blot; Other, Luciferase reporter assay, Next Generation Sequencing (NGS), qRT-PCR, Western blot, microarray (site UUCAAAAUGUCUCAAUGGUGCUA); Other, Luciferase reporter assay, Next Generation Sequencing (NGS), qRT-PCR, Western blot, microarray; PMID 22745231, 26199111, 31694982, 20201077
- COL4A1 (collagen type IV alpha 1 chain): Luciferase reporter assay, qRT-PCR, Western blot (site CUCAGCUAAUGUCACAACAUGGUGCUAC, CUCCAUCAGAAAACCAAAGGGUGCUAG); Luciferase reporter assay; Luciferase reporter assay (site GGTGCT, GGTGAT); PMID 20067797, 22745231, 27666438
- COL4A2 (collagen type IV alpha 2 chain): Luciferase reporter assay, qRT-PCR, Western blot (site GCCAGGAAGGGCCAUUUUGGUGCUUAUUCU); Luciferase reporter assay; Western blot, Luciferase reporter assay, Immunofluorescence; PMID 20067797, 22745231, 25241894
- COL5A2 (collagen type V alpha 2 chain): Luciferase reporter assay; PMID 22745231
- CPEB3 (cytoplasmic polyadenylation element binding protein 3): Luciferase reporter assay, Northern blot, qRT-PCR; PMID 20660482
- CPEB4 (cytoplasmic polyadenylation element binding protein 4): Luciferase reporter assay, Northern blot, qRT-PCR; PMID 20660482
- CRKL (CRK like proto-oncogene, adaptor protein): CLASH, luciferasereporterassay, westernblotting, qrt-pcr; PMID 32467986
- CYP2C19 (cytochrome P450 family 2 subfamily C member 19): EMSA, Luciferase reporter assay, qRT-PCR, Western blot; PMID 26296572
- DICER1 (dicer 1, ribonuclease III): Luciferase reporter assay (site GUUUGGUGCUACGU); PMID 21761362
- DKK1 (dickkopf Wnt signaling pathway inhibitor 1): Luciferase reporter assay, qRT-PCR, Western blot; PMID 20551325
- DNMT1 (DNA methyltransferase 1): ChIP-seq, qRT-PCR, Western blot; PMID 23789939
- DNMT3A (DNA methyltransferase 3 alpha): Luciferase reporter assay, Western blot, qRT-PCR, Reporter assay;Other (site caccCCGAcUUCAuaAUGGUGCUu); Immunohistochemistry, Microarray, Western blot; Luciferase reporter assay, Western blot, qRT-PCR, Immunohistochemistry, Microarray, Other, Reporter assay;Other; Luciferase reporter assay, Western blot, qRT-PCR, Immunohistochemistry, Microarray, Other, Reporter assay;Other (site AACCCGACUUCAUAAUGGUGCUU); PMID 17890317, 20643754, 32961441, 20130964, 20029422, 33717269
- DNMT3B (DNA methyltransferase 3 beta): Luciferase reporter assay, Western blot, qRT-PCR, Reporter assay;Other (site cuuuuacucUUCuuacUGGUGCUau, UGGaGcagccUaAcAcGGTGCTca); ChIP-seq, qRT-PCR, Western blot; Luciferase reporter assay, Western blot, qRT-PCR, Other, Reporter assay;Other, ChIP-seq; Luciferase reporter assay, Western blot, qRT-PCR, Other, Reporter assay;Other, ChIP-seq (site UUUUACUCUUCUUACUGGUGCUA); PMID 17890317, 23789939, 20029422, 20130964, 33717269
- DUXAP8 (double homeobox A pseudogene 8): ChIP-seq, Flow cytometry, Luciferase reporter assay, qRT-PCR, Western blotting (site aaGUUGUUUGUUAGAAUACUGGUGCUU); PMID 33683171
- ELN (elastin): Immunoblot, qRT-PCR, Western blot; PMID 26610870
- FBN1 (fibrillin 1): Luciferase reporter assay; Western blot, Luciferase reporter assay, Immunofluorescence; PMID 22745231, 25241894
- FGA (fibrinogen alpha chain): Luciferase reporter assay; PMID 20570858
- FGB (fibrinogen beta chain): Luciferase reporter assay; PMID 20570858
- FGG (fibrinogen gamma chain): ELISA, Flow, Luciferase reporter assay; PMID 20570858
- FOXO3 (forkhead box O3): Luciferase reporter assay, qRT-PCR, Western blot; Luciferase reporter assay, qRT-PCR, Western blot (site GUGGGGAACUUCACUGGUGCUG); PMID 24467486, 31733095
- FSTL1 (follistatin like 1): Next Generation Sequencing (NGS), qRT-PCR, Western blot; PMID 26199111
- GLUL (glutamate-ammonia ligase): Immunoblot, Luciferase reporter assay, Microarray, qRT-PCR (site AGTGGTTCTTAGATGGTGATC, AGTGGTTCTTAGAGGCTAAGC); PMID 19951903
- GPR85 (G protein-coupled receptor 85): Luciferase reporter assay; PMID 24085298
- GSK3B (glycogen synthase kinase 3 beta): qRT-PCR, Western blot; PMID 27523474
- HBP1 (HMG-box transcription factor 1): Luciferase reporter assay; PMID 23541945
- HMGCR (3-hydroxy-3-methylglutaryl-CoA reductase): Luciferase reporter assay, qRT-PCR, Western blot; PMID 26246194, 28112179
- ICAM1 (intercellular adhesion molecule 1): Luciferase reporter assay, Western blotting, qRT-PCR; PMID 31538414
- IFNAR1 (interferon alpha and beta receptor subunit 1): Luciferase reporter assay, Western blot; PMID 27569280
- IGF1 (insulin like growth factor 1): Luciferase reporter assay, qRT-PCR, Western blot; PMID 23960076
- ITGA11 (integrin subunit alpha 11): Luciferase reporter assay, Microarray, Northern blot, qRT-PCR (site UGCCCCAGCUACUAAGGUGCUAG); PMID 20971881
- ITGA6 (integrin subunit alpha 6): Luciferase reporter assay, qRT-PCR, Western blot (site GAGCAACAGCAAACAGGUGCUAA, GAGCAACAGCAAACAA); PMID 24091622
- ITGB1 (integrin subunit beta 1): Luciferase reporter assay, qRT-PCR, Western blot (site uauuuuguuuaaugucuggugcuu, uauuuuguuuaaugucaucacguu); Luciferase reporter assay, qRT-PCR, Western blot; PMID 26903137, 28280141
- KDM5B (lysine demethylase 5B): Luciferase reporter assay, qRT-PCR, Western blot; PMID 26131109
- KEAP1 (kelch like ECH associated protein 1): Luciferase reporter assay, qRT-PCR, Western blot; PMID 26552447
- KLF4 (KLF transcription factor 4): Immunoprecipitaion, Luciferase reporter assay, qRT-PCR, Western blot; Immunofluorescence, qRT-PCR, Reporter assay (site AAAUAGCCUAAAUGAUGGUGCUU); PMID 24281002, 22751119
- KMT5C (lysine methyltransferase 5C): Luciferase reporter assay, Western blotting, Immunohistochemistry (IHC), Immunofluorescence, qRT-PCR, In situ hybridization, Flow cytometry; PMID 32904604
- KREMEN2 (kringle containing transmembrane protein 2): Luciferase reporter assay, qRT-PCR, Western blot; PMID 20551325
- LAMC2 (laminin subunit gamma 2): Luciferase reporter assay, qRT-PCR, Western blot (site GCCCAUUCAGAGCUAUGGUGCUU, UGGCUGGGAAGACUAUGGUGCUG); PMID 24091622
- LOX (lysyl oxidase): Luciferase reporter assay; PMID 22745231
- LOXL2 (lysyl oxidase like 2): Luciferase reporter assay, Western blotting, Immunoprecipitaion (IP), Immunohistochemistry (IHC), RNA-seq, qRT-PCR; PMID 31662451
- LPL (lipoprotein lipase): ELISA, Luciferase reporter assay, qRT-PCR, Western blot; PMID 21276447
- LTBR (lymphotoxin beta receptor): Luciferase reporter assay, Western blotting (site CCUCUAAAGGAUUCGUGGUGCUC); PMID 33602223
- MCL1 (MCL1 apoptosis regulator, BCL2 family member): qRT-PCR, Western blot (site AGGCUAGUCUAACCAUGGUGCUA); Luciferase reporter assay, qRT-PCR, Western blot (site CAGGCUAGUCUAACGAUGGUGCUA); Immunohistochemistry, Microarray, Western blot; Luciferase reporter assay; qRT-PCR, Western blot, Luciferase reporter assay, Immunohistochemistry, Microarray, Other, PAR-CLIP; PMID 19850741, 20041405, 20643754, 24155920, 19815577, 20130964
- MDM2 (MDM2 proto-oncogene): PAR-CLIP, luciferasereporterassay, westernblotting, qrt-pcr (site GGACUAAACAGACAUUUAGUCAA); PMID 34044759
- MMP2 (matrix metallopeptidase 2): Immunofluorescence, Immunohistochemistry, Luciferase reporter assay, Northern blot, qRT-PCR, Western blot (site UGCUUUGGGCUGCCCUGGUGCUG, UGCUUUGGGCUGCCCACCACGAG); Flow, Luciferase reporter assay, qRT-PCR, Western blot; Luciferase reporter assay; Luciferase reporter assay (site GUCGUGGUCCCGUCGGGU); PMID 24130168, 24210072, 22745231, 26700017
- MUC1 (mucin 1, cell surface associated): Luciferase reporter assay, qRT-PCR, Western blot; PMID 26036346
- MYC (MYC proto-oncogene, bHLH transcription factor): Luciferase reporter assay, qRT-PCR, Western blot; PMID 26771839
- MYCN (MYCN proto-oncogene, bHLH transcription factor): Luciferase reporter assay, qRT-PCR; Reporter assay; PMID 21835775, 21654684
- MYLK (myosin light chain kinase): Luciferase reporter assay, Western blotting, Immunohistochemistry (IHC), Immunofluorescence, qRT-PCR, In situ hybridization, Flow cytometry; PMID 32904604
- NASP (nuclear autoantigenic sperm protein): Luciferase reporter assay, Western blot; Luciferase reporter assay (site CCUUUGUUUUCCAAUGGUGCUA, CCUUUGUUUUCCAAUGGGUAGA); PMID 22080513, 22194605
- NAV3 (neuron navigator 3): Luciferase reporter assay; PMID 20202123
- NFIA (nuclear factor I A): Luciferase reporter assay; qRT-PCR, Luciferase reporter assay, Western blot (site ACCACGA); PMID 24085298, 25435940
- NMI (N-myc and STAT interactor): Luciferase reporter assay, qRT-PCR, Western blot; PMID 25174825
- PDGFRB (platelet derived growth factor receptor beta): Luciferase reporter assay; PMID 22745231
- PER1 (period circadian regulator 1): Luciferase reporter assay, qRT-PCR, Western blot (site GGACCAUGGAGUCCCUGGUGCUG); PMID 24578160
- PIK3R1 (phosphoinositide-3-kinase regulatory subunit 1): Luciferase reporter assay, Northern blot, qRT-PCR, Western blot (site AGAGGCCUUUAACCAUGGUGCUU); Luciferase reporter assay, Northern blot, qRT-PCR, Western blot, Other; PMID 20943204, 19079265
- PPM1D (protein phosphatase, Mg2+/Mn2+ dependent 1D): Luciferase reporter assay, Microarray, qRT-PCR, Western blot; PMID 21175813
- PPP1R13B (protein phosphatase 1 regulatory subunit 13B): Luciferase reporter assay, Western blot (site AGAGGCCUUUAACCAUGGUGCUU, AGAGGCCUUUAACCAUGGGUAGU); PMID 19079265
- PTEN (phosphatase and tensin homolog): Luciferase reporter assay, Reporter assay (site AUCGUGGUUAUACGAAAUUUUUU, GUCGUGGUUAUUCAAUAACUUUU); Luciferase reporter assay; Microarray, qRT-PCR, Western blot; Next Generation Sequencing (NGS), qRT-PCR, Western blot; qRT-PCR, Western blot; Luciferase reporter assay, Reporter assay, Microarray, qRT-PCR, Western blot, Next Generation Sequencing (NGS); Luciferase reporter assay, Reporter assay, Microarray, qRT-PCR, Western blot, Next Generation Sequencing (NGS) (site AUUGGCUAAAGUCUACCACGAU); PMID 21573166, 23426367, 23994196, 26199111, 27523474, 32865618, 33669508, 34090456, 32383156
- PXDN (peroxidasin): Luciferase reporter assay, Western blot (site uuuaaaaugaaaaauuggugcua); PMID 20566844
- QKI (QKI, KH domain containing RNA binding): qRT-PCR, Western blot; PMID 26056009
- RASGRP1 (RAS guanyl releasing protein 1): Luciferase reporter assay, Western blot (site UGGUGCUA, ACCACGAU); PMID 26794609
- RNASEL (ribonuclease L): Immunoblot, Luciferase reporter assay, qRT-PCR, Western blot; PMID 23113544
- ROBO1 (roundabout guidance receptor 1): Luciferase reporter assay, qRT-PCR, Western blot (site 5'UUAAAUUUAGUAAUCUGCCUUAG3', 5'UUAAAUUUAGUAAUCUCCGUAAG3'); , Luciferase reporter assay, qRT-PCR, MTT (site UUAAAUUUAGUAAUCUGCCUUAG, UUAAAUUUAGUAAUCUCCGUAAG); PMID 25997819, 26252416
- S100B (S100 calcium binding protein B): Luciferase reporter assay, qRT-PCR, Northern blot (site TTTTTTTTTTAACCGATTTCAGATGGTGCTA); PMID 19102781
- SAPCD2 (suppressor APC domain containing 2): Luciferase reporter assay, qRT-PCR, Western blot (site GCTCCGTTTTGGCTCCTGGTGCTG, GCTCCGTTTTGGCTCCAGCTCCAG); Luciferase reporter assay, qRT-PCR, Western blot, chip-seq (site agGCCCACUCCCGCUGGUGCUg); PMID 21998710, 33683171
- SERPINB9 (serpin family B member 9): Luciferase reporter assay, Microarray, Northern blot, qRT-PCR, Western blot; PMID 21880628
- SERPINH1 (serpin family H member 1): Luciferase reporter assay, qRT-PCR, Western blot (site CUCCUGAGACACAUGGGUGCUAU, CUCCUGAGACACAUG U); Luciferase reporter assay; Next Generation Sequencing (NGS), qRT-PCR, Western blot; PMID 24141696, 22745231, 26199111
- SETDB1 (SET domain bifurcated histone lysine methyltransferase 1): ChIP-seq, Immunohistochemistry, Luciferase reporter assay, Next Generation Sequencing (NGS), qRT-PCR, Western blot; PMID 26481868
- SFRP2 (secreted frizzled related protein 2): Luciferase reporter assay, qRT-PCR, Western blot; PMID 20551325
- SLC22A7 (solute carrier family 22 member 7): EMSA, Luciferase reporter assay, qRT-PCR, Western blot; PMID 26428001
- SLC25A15 (solute carrier family 25 member 15): Luciferase reporter assay, qRT-PCR (site UCAGUAGCUACUGAUGGUGCUU); PMID 31733095
- SNIP1 (Smad nuclear interacting protein 1): Luciferase reporter assay, Western blotting, qRT-PCR; PMID 33150075
- SPARC (secreted protein acidic and cysteine rich): Luciferase reporter assay, Microarray, Northern blot, qRT-PCR, Western blot; Luciferase reporter assay, qRT-PCR, Western blot; Luciferase reporter assay; Next Generation Sequencing (NGS), qRT-PCR, Western blot; Luciferase reporter assay, Microarray, Northern blot, qRT-PCR, Western blot, Other, Next Generation Sequencing (NGS); PMID 21880628, 23023935, 22745231, 26199111, 18390668
- SRGAP2 (SLIT-ROBO Rho GTPase activating protein 2): Luciferase reporter assay; PMID 24085298
- TDG (thymine DNA glycosylase): Luciferase reporter assay, qRT-PCR, Western blot (site gaAUGGUGCUu, acuCUCAUUUAAACUGGUGCUu); Luciferase reporter assay, Microarray, qRT-PCR, Western blot; PMID 23857059, 23820384
- TET1 (tet methylcytosine dioxygenase 1): Luciferase reporter assay, qRT-PCR, Western blot (site uagaaucacUCAGUUUGGUGCUu, cucuacacagcuucUGGUGCUu); Luciferase reporter assay, Microarray, qRT-PCR, Western blot; Luciferase reporter assay, qRT-PCR, Western blot (site UAGAAUCACUCAGUUUGGUGCUU, UAGAAUCACUCAGUUACCACGAU); PMID 23857059, 23820384, 27555295
- TET2 (tet methylcytosine dioxygenase 2): Luciferase reporter assay, Microarray, qRT-PCR, Western blot; Luciferase reporter assay, qRT-PCR, Western blot; PMID 23820384, 26404510
- TET3 (tet methylcytosine dioxygenase 3): Luciferase reporter assay, Microarray, qRT-PCR, Western blot; PMID 23820384
- TFEB (transcription factor EB): Luciferase reporter assay, Western blot; PMID 27626694
- TNFAIP3 (TNF alpha induced protein 3): Luciferase reporter assay (site AGCUGUCAGUCAUCAUGGUGGUA); PMID 21763284
- TRAF4 (TNF receptor associated factor 4): Luciferase reporter assay (site UGGUGCU, UAUGAUU); PMID 24100420
- TRIM68 (tripartite motif containing 68): Luciferase reporter assay, qRT-PCR, Western blot (site CCGUGGAUUUUGCACAUGGUGACUU); PMID 22805767
- VDAC1 (voltage dependent anion channel 1): Luciferase reporter assay, qRT-PCR, Western blot; PMID 22952654
- VEGFA (vascular endothelial growth factor A): Luciferase reporter assay, qRT-PCR, Western blot (site UUAUCAUUUAUUUAUUGGUGCUA, UUAUCAUUUAUUUAUGUUGCGUA); Flow, Immunohistochemistry, Luciferase reporter assay, qRT-PCR, Western blot (site UUAUCAUUUAUUUAUUGGUGCUA); Luciferase reporter assay, qRT-PCR, Western blot, PAR-CLIP; PMID 24209632, 27000664, 26794609
- ZFP36 (ZFP36 zinc finger CCCH-type): Luciferase reporter assay; GFP reporter assay (site  AUUGGCUAAAGUCUACCACGAU); Luciferase reporter assay, Western blot; Other, Luciferase reporter assay, GFP reporter assay; PMID 23401122, 24103357, 26356262, 19247375, 20026422

Tested and not found to be a functional target (4):
- ITIH5 (inter-alpha-trypsin inhibitor heavy chain 5): Luciferase reporter assay; PMID 20566844
- RAN (RAN, member RAS oncogene family): flow, qRT-PCR, GFP reporter assay; PMID 19818597
- BCL7A (BAF chromatin remodeling complex subunit BCL7A): Luciferase reporter assay; PMID 20566844
- IMPDH1 (inosine monophosphate dehydrogenase 1): Luciferase reporter assay; PMID 17724173

Weak evidence from CLASH, PMID 23622248 (23):
- OAZ1 (ornithine decarboxylase antizyme 1)
- PPT1 (palmitoyl-protein thioesterase 1)
- PAN2 (poly(A) specific ribonuclease subunit PAN2)
- FAM133A (family with sequence similarity 133 member A)
- SARS1 (seryl-tRNA synthetase 1)
- RRAGC (Ras related GTP binding C)
- CCT4 (chaperonin containing TCP1 subunit 4)
- SYNCRIP (synaptotagmin binding cytoplasmic RNA interacting protein)
- HUWE1 (HECT, UBA and WWE domain containing E3 ubiquitin protein ligase 1)
- POLD3 (DNA polymerase delta 3, accessory subunit)
- HNRNPM (heterogeneous nuclear ribonucleoprotein M)
- RPS4X (ribosomal protein S4 X-linked)
- BCAP31 (B cell receptor associated protein 31)
- AGO1 (argonaute RISC component 1)
- PHETA2 (PH domain containing endocytic trafficking adaptor 2)
- GAREM2 (GRB2 associated regulator of MAPK1 subtype 2)
- RPS6KA3 (ribosomal protein S6 kinase A3)
- ZFP91 (ZFP91 zinc finger protein, atypical E3 ubiquitin ligase)
- CCDC14 (coiled-coil domain containing 14)
- SP2 (Sp2 transcription factor)
- EIF3E (eukaryotic translation initiation factor 3 subunit E)
- MT-CYB (mitochondrially encoded cytochrome b)
- RCC1L (RCC1 like)

Weak evidence from HITS-CLIP, PMID 19536157 (5):
- MAPKBP1 (mitogen-activated protein kinase binding protein 1)
- IFRD1 (interferon related developmental regulator 1)
- GARIN1A (golgi associated RAB2 interactor 1A)
- FAM193A (family with sequence similarity 193 member A)
- COLEC10 (collectin subfamily member 10)

Weak evidence from HITS-CLIP, PMID 21572407 (1):
OTUD4

Weak evidence from HITS-CLIP, PMID 23313552 (12):
- ZNF850 (zinc finger protein 850)
- CTNNBIP1 (catenin beta interacting protein 1)
- SEC31A (SEC31 homolog A, COPII component)
- INSIG1 (insulin induced gene 1)
- CBX2 (chromobox 2)
- TRIM72 (tripartite motif containing 72)
- CNBP (CCHC-type zinc finger nucleic acid binding protein)
- FBRS (fibrosin)
- PRY2 (PTPN13 like Y-linked 2)
- PRY (PTPN13 like Y-linked)
- ASXL2 (ASXL transcriptional regulator 2)
- ZFPM1 (zinc finger protein, FOG family member 1)

Weak evidence from HITS-CLIP, PMID 23824327 (10):
- COX7A2L (cytochrome c oxidase subunit 7A2 like)
- ENTPD1 (ectonucleoside triphosphate diphosphohydrolase 1)
- EPHX2 (epoxide hydrolase 2)
- MRM3 (mitochondrial rRNA methyltransferase 3)
- PIGS (phosphatidylinositol glycan anchor biosynthesis class S)
- RAB11FIP1 (RAB11 family interacting protein 1)
- TESPA1 (thymocyte expressed, positive selection associated 1)
- YAE1 (YAE1 maturation factor of ABCE1)
- YY2 (YY2 transcription factor)
- ZNF286A (zinc finger protein 286A)

Weak evidence from HITS-CLIP, PMID 27418678 (1):
METTL15

Weak evidence from HITS-CLIP, PMID 28735896 (2):
SAMTOR, ZBTB34

Weak evidence from Microarray, qRT-PCR, PMID 22815788 (9):
AMFR CRYBG1 DSC2 EMP1 MXD1 PHACTR2 RIOK3 SNX24 TUBB2A

Weak evidence from Next Generation Sequencing (NGS), PMID 25958202 (1):
- LAMA2 (laminin subunit alpha 2)

Weak evidence from PAR-CLIP, PMID 20371350 (2):
- SPRTN (SprT-like N-terminal domain)
- CBX6 (chromobox 6)

Weak evidence from PAR-CLIP, PMID 21572407 (13):
FEM1B, ISG20L2, PLAG1, MAZ, PTP4A1, SH3GLB1, LIMS1, TMTC3, RNF138, ZBTB5, CDC23, WWTR1, NKIRAS2

Weak evidence from PAR-CLIP, PMID 22012620 (7):
- C21orf91 (chromosome 21 open reading frame 91)
- CASP8 (caspase 8)
- DDX6 (DEAD-box helicase 6)
- ENPP2 (ectonucleotide pyrophosphatase/phosphodiesterase 2)
- FJX1 (four-jointed box kinase 1)
- GOLGA7 (golgin A7)
- HECW1 (HECT, C2 and WW domain containing E3 ubiquitin protein ligase 1)

Weak evidence from PAR-CLIP, PMID 22291592 (4):
GLDN, PPY, SLC7A5P2, TMEM237

Weak evidence from PAR-CLIP, PMID 23446348 (3):
RTL6 DYNLT1 GAS2L3

Weak evidence from PAR-CLIP, PMID 23592263 (38):
- ABCE1 (ATP binding cassette subfamily E member 1)
- AMER1 (APC membrane recruitment protein 1)
- BBC3 (BCL2 binding component 3)
- BTG2 (BTG anti-proliferation factor 2)
- CALM3 (calmodulin 3)
- CAND1 (cullin associated and neddylation dissociated 1)
- CCDC117 (coiled-coil domain containing 117)
- CCNA2 (cyclin A2)
- COMMD2 (COMM domain containing 2)
- CSRNP2 (cysteine and serine rich nuclear protein 2)
- CTC1 (CST telomere replication complex component 1)
- DUSP2 (dual specificity phosphatase 2)
- EEIG2 (EEIG family member 2)
- FOS (Fos proto-oncogene, AP-1 transcription factor subunit)
- FRK (fyn related Src family tyrosine kinase)
- FSCN1 (fascin actin-bundling protein 1)
- HDGF (heparin binding growth factor)
- KCTD15 (potassium channel tetramerization domain containing 15)
- KLHDC3 (kelch domain containing 3)
- MIDEAS (mitotic deacetylase associated SANT domain protein)
- MORF4L2 (mortality factor 4 like 2)
- NAA40 (N-alpha-acetyltransferase 40, NatD catalytic subunit)
- NEDD9 (neural precursor cell expressed, developmentally down-regulated 9)
- P3H1 (prolyl 3-hydroxylase 1)
- R3HDM4 (R3H domain containing 4)
- RAB40C (RAB40C, member RAS oncogene family)
- RAET1L (retinoic acid early transcript 1L)
- REL (REL proto-oncogene, NF-kB subunit)
- REST (RE1 silencing transcription factor)
- RPL22 (ribosomal protein L22)
- SGK1 (serum/glucocorticoid regulated kinase 1)
- SLC16A1 (solute carrier family 16 member 1)
- SLC29A2 (solute carrier family 29 member 2)
- SLC2A14 (solute carrier family 2 member 14)
- TRAM2 (translocation associated membrane protein 2)
- ULBP2 (UL16 binding protein 2)
- VHL (von Hippel-Lindau tumor suppressor)
- WDR26 (WD repeat domain 26)

Weak evidence from PAR-CLIP, PMID 24398324 (2):
CDC42SE1 MORF4L1

Weak evidence from PAR-CLIP, PMID 26701625 (12):
AGAP1, DENND6A, DOT1L, EREG, FAM53C, FMNL3, ID3, KDM6B, ODAPH, QTMAN, RHBDD1, TNRC18

Weak evidence from PAR-CLIP, PMID 27292025 (5):
EDC3, GLRX3, SLC30A10, SURF2, UBE2Q1

Weak evidence from qRT-PCR, PMID 21169019 (5):
DAG1, DIABLO, RET, TGFB3, TRIM63

Weak evidence from qRT-PCR, PMID 22864815 (1):
- C1QTNF6 (C1q and TNF related 6)
